Sardh (MGI:MGI:2183102)
Organism: Mus musculus
Type: Gene Ontology causal activity model

Other statements:
- Sardh (located in mitochondrion (part of brain)) [PMID 14651853]
- Sardh (located in mitochondrion (part of heart)) [PMID 14651853]
- Sardh (located in mitochondrion (part of liver)) [PMID 14651853]
- Sardh (located in mitochondrion (part of metanephros)) [PMID 14651853]
- Sardh (located in mitochondrion) [PMID 18614015]